MNXR186800: diglucosyl diacylglycerol synthase (1,2-linking)

Reaction: UDP + H(+) + 12-DIACYL-3-O-ALPHA-D-GLUCOPYRANOSYL1 = UDP-alpha-D-glucose + 1,2-Diacyl-3-O-(alpha-D-glucopyranosyl)-sn-glycerol
Mass and charge balanced.
Compounds:
- UDP (MNXM1102128; chebi:58223), C9H11N2O12P2, charge -3, SMILES O=C1C=CN([C@@H]2O[C@H](COP(=O)([O-])OP(=O)([O-])[O-])[C@@H](O)[C@H]2O)C(=O)N1
- H(+) (MNXM1; mnx:PROTON), H, charge 1, SMILES [H+]
- 12-DIACYL-3-O-ALPHA-D-GLUCOPYRANOSYL1 (MNXM468344; seedM:cpd21799), C17H26O15*2, charge 0, SMILES [*]C(=O)OC[C@H](CO[C@H]1O[C@H](CO)[C@@H](O)[C@H](O)[C@H]1O[C@H]1O[C@H](CO)[C@@H](O)[C@H](O)[C@H]1O)OC([*])=O
- UDP-alpha-D-glucose (MNXM1364019; chebi:58885), C15H22N2O17P2, charge -2, SMILES O=C1C=CN([C@@H]2O[C@H](COP(=O)([O-])OP(=O)([O-])O[C@H]3O[C@H](CO)[C@@H](O)[C@H](O)[C@H]3O)[C@@H](O)[C@H]2O)C(=O)N1
- 1,2-Diacyl-3-O-(alpha-D-glucopyranosyl)-sn-glycerol (MNXM738738; seedM:cpd12864), C11H16O10*2, charge 0, SMILES [*]C(=O)OC[C@H](CO[C@H]1O[C@H](CO)[C@@H](O)[C@H](O)[C@H]1O)OC([*])=O
EC numbers: 2.4.1.208 (diglucosyl diacylglycerol synthase (1,2-linking))

The same reaction in each source database:
- ModelSEED rxn46305: UDP-glucose + 1,2-Diacyl-3-O-(alpha-D-glucopyranosyl)-sn-glycerol = UDP + 12-DIACYL-3-O-ALPHA-D-GLUCOPYRANOSYL1
